Acetolactate synthase I complex
Organism: Escherichia coli K-12
Complex Portal accession: CPX-3573
Also called: IlvBN complex; AHAS I complex; Acetohydroxyacid synthase I complex
Assembly: Heterotetramer

Catalyzes the first step that is common to the biosynthesis of branched-chain amino acids. The reaction involves the irreversible decarboxylation of pyruvate to a bound hydroxyethyl group that then condenses with either a second pyruvate molecule to form 2-acetolactate as the first step in the biosynthesis of valine and leucine. or with 2-ketobutyrate to form 2-aceto-2-hydroxybutyrate as the initial step in the biosynthesis of isoleucine. The AHAS I and AHAS III (CPX-3575) complexes are both sensitive to feedback inhibition by valine, whereas the AHAS II complex (CPX-3570) is not, enabling bacteria expressing this complex to grow in valine-rich conditions.

Properties: FAD appears to be required to maintain the geometry of the active sites in the central beta‐domain of the ilvB molecule.

Gene Ontology: acetolactate synthase activity (GO:0003984); branched-chain amino acid biosynthetic process (GO:0009082); acetolactate synthase complex (GO:0005948)

Components:
magnesium(2+) (CHEBI:18420)
FAD(3-) (CHEBI:57692)
thiamine(1+) diphosphate(3-) (CHEBI:58937)
ilvB (Acetolactate synthase isozyme 1 large subunit, UniProt P08142), 2 copies
ilvN (Acetolactate synthase isozyme 1 small subunit, UniProt P0ADF8), 2 copies

EC: 2.2.1.6
Evidence: physical interaction evidence used in manual assertion (ECO:0000353); intact:EBI-20591346